MNXR105771: Y+LAT2 Utilized transport

Reaction: L-valine (MNXM199) [side 1] + Na(+) (MNXM27) [side 1] + L-glutamine (MNXM37) [side 2] = L-valine (MNXM199) [side 2] + Na(+) (MNXM27) [side 2] + L-glutamine (MNXM37) [side 1]
Mass and charge balanced. Transport between compartments.
Compounds:
- L-valine (MNXM199; chebi:57762), C5H11NO2, charge 0, SMILES CC(C)[C@H]([NH3+])C(=O)[O-]
- Na(+) (MNXM27; chebi:29101), Na, charge 1, SMILES [Na+]
- L-glutamine (MNXM37; chebi:58359), C5H10N2O3, charge 0, SMILES NC(=O)CC[C@H]([NH3+])C(=O)[O-]

The same reaction in each source database:
- BiGG r1854 (Y+LAT2 Utilized transport): Sodium [cytosol] + L-Valine [cytosol] + L-Glutamine [extracellular] = L-Glutamine [cytosol] + Sodium [extracellular] + L-Valine [extracellular]
- Rhea 70871: L-valine(out) + L-glutamine(in) + Na(+)(out) = L-valine(in) + L-glutamine(out) + Na(+)(in)
- VMH r1854: Sodium [extracellular] + L-glutamine [cytosol] + L-valine [extracellular] => Sodium [cytosol] + L-glutamine [extracellular] + L-valine [cytosol]
